acyl-CoA:tropine O-acyltransferase
KEGG reaction R08712

Equation
Acyl-CoA + Tropine <=> CoA + O-Acyltropine

Compounds
- CoA (C00010, C21H36N7O16P3S)
- Acyl-CoA (C00040, C22H35N7O17P3SR)
- Tropine (C00729, C8H15NO)
- O-Acyltropine (C02089, C9H14NO2R)

Substrate-product pairs
- CoA / Acyl-CoA (RC00004)
- Tropine / O-Acyltropine (RC00055)

Enzymes
- tropine acyltransferase (EC 2.3.1.185)

Cross-references
- RHEA: 25519
